Organism: Homo sapiens
Source: PhosphoSitePlus regulatory sites

Modified sites with a known effect (2):
- T157 phosphorylation: LRSQPPYtDYVSTRW | domain Pkinase | function: phosphorylation; enzymatic activity, induced | process: cell cycle regulation | note: phosphorylates myelin basic proteins and CDH1 | PMID 21986944
- Y159 phosphorylation: SQPPYTDyVSTRWYR | domain Pkinase | function: phosphorylation; enzymatic activity, induced | process: cell cycle regulation | note: phosphorylates myelin basic proteins and CDH1 | PMID 21986944

Protein: MAK (male germ cell associated kinase)
Protein type: EC 2.7.11.22; KINASE; Kinase, protein; Nuclear receptor co-regulator; Protein kinase, CMGC; Protein kinase, Ser/Thr (non-receptor)
UniProt: P20794
